Reaction catalysed:
- vancomycin aglycone + UDP-alpha-D-glucose = devancoaminyl-vancomycin + UDP
Rhea reactions: vancomycin aglycone + UDP-alpha-D-glucose = devancoaminyl-vancomycin + UDP (RHEA:38587)
Pathways recorded on its proteins:
- Antibiotic biosynthesis; vancomycin biosynthesis (1)

Swiss-Prot proteins (1 in 1 organisms):
- Amycolatopsis orientalis (Nocardia orientalis): gtfB (P96559)

This is EC 2.4.1.310, vancomycin aglycone glucosyltransferase.
Class: Transferases (EC 2.-.-.-) > Glycosyltransferases (EC 2.4.-.-) > Hexosyltransferases (EC 2.4.1.-)
Comments:
- The enzyme from the bacterium Amycolatopsis orientalis is involved in the biosynthesis of the glycopeptide antibiotic chloroeremomycin.
